Organism: Homo sapiens
Source: DisGeNet, disease

Members (4):
- BMS1, DLL4, GJB6, ITGB4

Category: Aplasia Cutis Congenita